# Heme A synthase (gene CTAA, UniProt Q5GSI0, HMDBP14065); also called HAS, Cytochrome aa3-controlling protein

Organism: Wolbachia endosymbiont strain TRS of Brugia malayi
EC: 1.17.99.9
Specific function: Catalyzes the oxidation of the C8 methyl side group on heme O porphyrin ring into a formyl group.
Domains: COX15-CtaA (PF02628)

## Pathways
Biosynthesis of cofactors (map01240); Biosynthesis of secondary metabolites (map01110); heme A biosynthesis; Oxidative phosphorylation (map00190); Porphyrin and chlorophyll metabolism (map00860); Two-component system (map02020)

## Gene Ontology
Biological process: heme a biosynthetic process
Cellular component: integral to membrane; plasma membrane
Molecular function: oxidoreductase activity, acting on the CH-CH group of donors

## References
PMID 15780005